Targeting inflammatory signaling pathways with drugs shows promise in AD treatment
Inflammatory signaling pathways in the treatment of Alzheimer's disease with inhibitors, natural products and metabolites (Review). Yujia Zheng, et al. Int J Mol Med. 2023 Nov;52(5). PMC10558228, F5

Targeting inflammatory signaling pathways with drugs shows promise in AD treatment. By modulating various signaling pathways, drugs and inhibitors can effectively target microglia, neurons, and mice with AD. This targeted approach helps regulate inflammatory responses, promote neuronal survival, and restore functional recovery, ultimately alleviating symptoms of AD. AD, Alzheimer's disease; NLRP3, NOD-like receptor thermal protein domain associated protein 3; CREB, cyclic AMP response element binding; PPAR, Peroxisome proliferator-activated receptor; Nrf2, Nuclear factor erythroid 2-related factor 2.

Automatic matches of the figure's words to Homo sapiens gene names (unchecked): NLRP3, APP, MICE, C6, STAT3
